Pathway: GMP biosynthesis via salvage pathway
Organism: Chromohalobacter israelensis (strain ATCC BAA-138 / DSM 3043 / CIP 106854 / NCIMB 13768 / 1H11) (Chromohalobacter salexigens)

Class: Purine metabolism

Sub-pathway: GMP from guanine
Step 1 of 1: Xanthine-guanine phosphoribosyltransferase, gene gpt (Csal_2097), UniProt Q1QVR0, EC 2.4.2.-, 2.4.2.22
  guanine + 5-phospho-alpha-D-ribose 1-diphosphate => GMP + diphosphate [RHEA:25424]
  xanthine + 5-phospho-alpha-D-ribose 1-diphosphate => XMP + diphosphate [RHEA:10800]
  hypoxanthine + 5-phospho-alpha-D-ribose 1-diphosphate => IMP + diphosphate [RHEA:17973]
  Cofactors: Mg(2+)
  Location: Cell inner membrane; Peripheral membrane protein
  Function: Purine salvage pathway enzyme that catalyzes the transfer of the ribosyl-5-phosphate group from 5-phospho-alpha-D-ribose 1-diphosphate (PRPP) to the N9 position of the 6-oxopurines guanine and xanthine to form the corresponding ribonucleotides GMP (guanosine 5'-monophosphate) and XMP (xanthosine 5'-monophosphate), with the release of PPi. To a lesser extent, also acts on hypoxanthine.
  Evidence for the pathway: by sequence model
